Reaction: Tetracenomycin D3 <-> Tetracenomycin B3 (SABIO-RK)
Pathways: Biosynthesis of secondary metabolites; Biosynthesis of type II polyketide products; Metabolic pathways
KEGG Reaction: R06701